Cyclic-di-GMP signalling mutants drive ecological succession and self-generated diversity in experimentally evolved biofilms of Pseudomonas aeruginosa
Cyclic-di-GMP signalling mutants drive ecological succession and self-generated diversity in experimentally evolved biofilms of Pseudomonas aeruginosa. Gregory J. Wickham, et al. Microbiology (Reading). 2025;171(9). PMC12440571, F7

Pathways with mutations involved in c-di-GMP signalling identified in biofilm-adapted lineages. The YfiBNR system is a tripartite regulatory complex that modulates intracellular c-di-GMP levels in response to envelope stress. During surface adhesion, YfiB sequesters the periplasmic repressor YfiR, releasing the diguanylate cyclase YfiN to produce c-di-GMP. In this study, mutations in yfiR likely disrupted its ability to bind YfiN, while a Gly24–Leu27 in-frame deletion in the first transmembrane domain of yfiN may enhance its activity or stability, promoting biofilm hyperproduction. Mutations across multiple domains were also selected in MorA, a bifunctional diguanylate cyclase–phosphodiesterase, likely shifting its activity towards net c-di-GMP synthesis, and in DipA, a phosphodiesterase critical for biofilm dispersal, which likely results in the loss of function, preventing a return to a planktonic lifestyle. The Gac/Rsm pathway regulates the motile–sessile switch via the sensor kinase GacS and response regulator GacA, which activates transcription of the small noncoding RNAs (sRNAs) rsmX, rsmY and rsmZ. These sRNAs sequester the post-transcriptional repressor RsmA, which in turn lifts translational repression of the diguanylate cyclase SadC, leading to increased c-di-GMP production and transition to a sessile lifestyle. Multiple independent mutations were detected in gacA and gacS, which likely act to constitutively activate GacA thereby de-repressing SadC. Finally, the Wsp pathway detects mechanical stimuli at the inner membrane with the chemoreceptor WspA which, in turn, activates the sensor kinase WspE. WspE phosphorylates the GGDEF domain-containing response regulator WspR, promoting production of c-di-GMP. Normally, this is controlled through a feedback system with the methylesterase WspF, which is phosphorylated to an active state to negatively regulate the activity of WspA. In this study, a frameshift mutation was detected in wspA, which likely disrupts signal detection or triggers constitutive activation; a 14-residue in-frame deletion in wspE which may alter kinase function or specificity; and an early stop codon in wspF which may abolish its negative regulatory function, resulting in constitutive Wsp pathway activation
